Possible biological interpretations of the allele length effect A (a)
Modelling and inference reveal nonlinear length-dependent suppression of somatic instability for small disease associated alleles in myotonic dystrophy type 1 and Huntington disease. Catherine F. Higham, et al. J R Soc Interface. 2013 Nov 6;10(88):20130605. PMC3785826, F4

Possible biological interpretations of the allele length effect α (a). The figure shows a schematic of the repeated region (narrow lines) and the immediate flanking DNA (thick lines) and possible mutational pathways. A primary step in the mutation mechanism is assumed to be the transition from duplex DNA (i) to mis-aligned structures containing loop-outs or hairpins (ii). α Might represent the propensity for such structures to form, possible interference from the flanking DNA (ii) or interference between nearby loop-outs (iii). Once formed, complimentary loop-outs may be able to diffuse along the duplex. Loop-outs that diffuse towards each other may meet, regenerating the original duplex without length change (iv). Alternatively, complementary loop-outs may diffuse apart from each other (x). Loop-outs are expected to be recognized by components of the DNA mismatch repair pathway (shaded circles) (vi,xi). Repair may then proceed by excision of the loop-out (not shown, see [] for more detail) or excision of DNA opposite the loop-out (vii,xii) and gap filling (viii,xiii). If α is small, then complementary loop-outs may interfere with each other [] (iii) or be encompassed within the same repair domain, resulting in no net change in repeat length (v–ix). If α is large, then complementary loop-outs may be repaired as separate events and depending on whether individual loop-outs are incorporated or deleted (deletions not shown, see [] for more detail) leading to net expansions (xi–xvii), no change events (xviii) or net contractions (xix). Please note that how excision domains are defined in replication-independent mismatch repair is not known and that excision domains extending only 5′ from site of the mismatch are shown for illustrative purposes only. Possible biological interpretations of the allele length effect α and β (b). In alleles containing repeat interruptions (white boxes), then the effective allele may be reduced by length β effectively increasing any flanking DNA effect (i) and/or reducing the possibilities for expanding the inter-loop distance (ii) via effects as in (a).
